Mir18b (MGI:MGI:3718454)
Organism: Mus musculus
Type: Gene Ontology causal activity model

Annotated activities:
- Mir18b acts causally upstream of or within cellular response to leukemia inhibitory factor [expression pattern: PMID 20439489]
- Mir18b acts causally upstream of or within negative regulation of B cell apoptotic process [genetic interaction: PMID 18329372]
- Mir18b acts causally upstream of or within negative regulation of apoptotic process [genetic interaction: PMID 18329372]